Organism: Homo sapiens

Ligands in cell-cell communication lists:
IL1R1 (Interleukin-1 receptor type 1): listed by HPMR (via LIANA); most lists have ligand and receptor the other way round
IL1RN (Interleukin-1 receptor antagonist protein): listed by OmniPath ligrecextra; inhibition

Receptor: IL1B
Protein name: Interleukin-1 beta